A biochemical reaction

Equation:
7-Hydroxymethyl-12-methylbenz[a]anthracene + 3'-Phosphoadenylyl sulfate <=> 7-Hydroxymethyl-12-methylbenz[a]anthracene sulfate + Adenosine 3',5'-bisphosphate

Compounds:
* 3'-Phosphoadenylyl sulfate (C00053, C10H15N5O13P2S)
* Adenosine 3',5'-bisphosphate (C00054, C10H15N5O10P2)
* 7-Hydroxymethyl-12-methylbenz[a]anthracene (C19561, C20H16O)
* 7-Hydroxymethyl-12-methylbenz[a]anthracene sulfate (C19562, C20H16O4S)

Substrate-product pairs:
* 3'-Phosphoadenylyl sulfate / Adenosine 3',5'-bisphosphate (RC00007)
* 7-Hydroxymethyl-12-methylbenz[a]anthracene / 7-Hydroxymethyl-12-methylbenz[a]anthracene sulfate (RC00134)

Pathways:
* Metabolism of xenobiotics by cytochrome P450 (map00980)

The reaction described above: 3'-phosphoadenylyl-sulfate:7-hydroxymethyl-12-methylbenz[a]anthracene sulfotransferase
KEGG reaction R09444

Enzymes:
* bile-salt sulfotransferase (EC 2.8.2.14)

Orthologs:
* bile-salt sulfotransferase (SULT2A, K11822): human SULT2A1
